Pathway figure: Activation of the cGAS–STING signaling pathway by cytosolic mtDNA
Paper: Neuroinflammation in Age-Related Neurodegenerative Diseases: Role of Mitochondrial Oxidative Stress. Xenia Abadin, et al. Antioxidants (Basel). 2024 Dec;13(12). PMC11672511, F1
Possible Homo sapiens genes, matched automatically to the figure's text: CGAS, TBK1, IRF3

Caption: Activation of the cGAS–STING signaling pathway by cytosolic mtDNA. Mitochondrial oxidative stress favors the release of mtDNA. In the cytosol, mtDNA is recognized by cGAS, which then assembles into dimers and catalyzes the synthesis of cGAMP from ATP and GTP. cGAMP initiates the signaling cascade by binding to the ER-associated adaptor protein STING, which translocates to the Golgi apparatus, where it recruits and activates TBK1. TBK1 phosphorylates IRF3, which, in turn, targets the nucleus and transcribes interferon-stimulated genes. TBK1 can also relieve the inhibition of NF-κB, triggering the transcription of gene-encoding proinflammatory cytokines [72]. Abbreviations: ER, endoplasmic reticulum; cGAMP, cyclic 2′,3′-cyclic guanosine monophosphate; cGAS, cyclic GMP–AMP synthase; IRF3, interferon regulatory factor 3; NF-κB, nuclear factor kappa B; STING, stimulator of interferon genes; TBK1, TANK-binding kinase
